MNXR165106: reaction in the MetaNetX namespace

Reaction: 3-hydroxy-3-methylbutanenitrile (MNXM819518) = 3-methyl-2-butenenitrile (MNXM819519) + H2O (WATER)
Mass and charge balanced.
Compounds:
- 3-hydroxy-3-methylbutanenitrile (MNXM819518; metacycM:CPD-22478), C5H9NO, charge 0, SMILES CC(C)(O)CC#N
- 3-methyl-2-butenenitrile (MNXM819519; metacycM:CPD-22479), C5H7N, charge 0, SMILES CC(C)=CC#N
- H2O (WATER; mnx:WATER), H2O, charge 0, SMILES [H]O[H]

The same reaction in each source database:
- MetaCyc RXN-20859: 3-hydroxy-3-methylbutanenitrile => 3-methyl-2-butenenitrile + H2O
